Pathway figure: A model for E2-ERB action
Paper: Do Estrogen Receptor β Polymorphisms Play A Role in the Pharmacogenetics of Estrogen Signaling?. Stephanie L. Nott, et al. Curr Pharmacogenomics Person Med. ;6(4):239-259. PMC2662734, F2

Caption: A model for E2-ERβ action. ERβ is localized at the perimemebrane/cytoplasm, but is primarily located in the nucleus. The binding of 17β-estradiol (E2), as the main circulating estrogen hormone, to ERβ induces conformational changes in the receptor that facilitate protein-protein interactions. The perimembrane/cytoplasmic E2-ERβ complex interacts with effector proteins (EP) to initiate signal transduction cascades that result in the activation of various kinases (K). Kinases then modulate the activities of transcription factors (TF) bound to cognate response elements (RE) to mediate transcription. Upon binding to E2 the nuclear ERβ interacts with estrogen responsive elements (EREs) on DNA, and recruits co-regulatory proteins to alter the expression of the estrogen responsive genes (the ERE-dependent E2-ERβ signaling pathway). The nuclear E2-ERβ also regulates the expression of the responsive gene transcription by functional interactions with transcription factors bound to cognate response elements (the ERE-independent E2-ERβ signaling pathway). Activated kinases could also influence the activity of the E2-ERβ complex through post-translational modifications of the complex or associated co-regulatory proteins. The expression of the responsive genes results in the cellular responses.
